cecr2 (ZFIN:ZDB-GENE-131121-533)
Organism: Danio rerio
Type: Gene Ontology causal activity model

Annotated activities:
- cecr2 acts causally upstream of or within hematopoietic progenitor cell differentiation [PMID 24240475]